Pathway figure: Regulatory mechanisms involved in myocardial regeneration
Paper: Recent Insights into Endogenous Mammalian Cardiac Regeneration Post-Myocardial Infarction. Erika Fiorino, et al. Int J Mol Sci. 2024 Nov;25(21). PMC11546116, F2
Automatic matches of the figure's words to Homo sapiens gene names (unchecked): MSC, NRG1, ERBB4, ERBB2, CTNNB1, E2F4, E2F2, CDK4, E2F1, CDK2, TBX20, CDK1

Caption: Regulatory mechanisms involved in myocardial regeneration. It is widely debated whether cardiac progenitor cells (CPCs) possess the potential to differentiate into cardiomyocytes (CMs) in the adult heart. Mesenchymal stem cells (MSCs), through the paracrine release of exosomes, modulate the microenvironment, thereby promoting tissue regeneration. Growth factors, such as Fibroblast growth factors (FGFs), Neuregulin-1 (NRG-1), and Insulin-like growth factor (IGF), regulate CM proliferation by activating key molecular pathways, including WNT/β-catenin, PI3K/AKT, and JAK/STAT, which contribute to myocardial regeneration. Additionally, cell cycle regulators, such as cyclins, p53, and transcription factor T-box 20 (TBX20), govern CM cell cycle re-entry, supporting cardiac repair and regeneration
